Relations of Homo sapiens TNFSF15 in Comparative Toxicogenomics Database, through Pathway Commons
This database curates links between chemicals and genes. Its gene-to-gene pairs are inferred by rule, often only because both genes are linked to the same chemical, so the cited papers may not show a direct effect.

TNFSF15 has its expression controlled by AHR [PMID 34974051]; HDAC2 [PMID 34974051]; HNF4A [PMID 34974051]; NOG [PMID 27188386]; TNF [PMID 30096344].
TNFSF15 is affected by 22-Hydroxycholesterol [PMID 19426978]; 25-hydroxycholesterol [PMID 19426978]; Arsenic [PMID 24675094]; Arsenic Trioxide [PMID 17530438]; BKM120 [PMID 36139627]; CGP 52608 [PMID 28238834]; GW 3965 [PMID 19426978]; Licochalcone B [PMID 33647349]; N(alpha)-methyl-L-tryptophan [PMID 31054353]; Nonylphenol [PMID 34974051]; S-(1,2-dichlorovinyl)-L-cysteine [PMID 35811015]; all-trans-retinoic acid [PMID 21934132, 23830798, 33167477]; aripiprazole [PMID 31476115]; benzo[a]pyrene [PMID 27901495, 30157460, 35870112]; bis(2-ethylhexyl) phthalate [PMID 31163220]; cadmium atom [PMID 21120746, 35301059]; calcitriol [PMID 21592394]; cisplatin [PMID 27392435]; clozapine [PMID 17346280]; dorsomorphin [PMID 27188386]; geldanamycin [PMID 26705709]; lipopolysaccharide [PMID 35811015]; lucanthone [PMID 21148553]; malathion [PMID 37047231]; methotrexate [PMID 21678067].
TNFSF15 is affected by methylisothiazolinone [PMID 31629900]; o-anisidine [PMID 28089782]; ozone [PMID 31476115]; perfluorohexanesulfonic acid [PMID 25812627]; perfluorononanoic acid [PMID 25812627]; perfluorooctane-1-sulfonic acid [PMID 25812627]; perfluorooctanoic acid [PMID 25812627]; phenylmercury acetate [PMID 26272509, 27188386]; propanal [PMID 26079696]; raloxifene hydrochloride [PMID 16202921]; silicon dioxide [PMID 23806026, 25895662, 28425640]; silver molecular entity [PMID 30096344]; sodium arsenite [PMID 34032870]; sotorasib [PMID 36139627]; testosterone [PMID 21592394]; trametinib [PMID 36139627]; triadimefon [PMID 26705709]; valproic acid [PMID 23179753, 24383497, 28001369]; zoledronic acid [PMID 24714768].
TNFSF15 is in a complex with RORA.